BgrT3 regulon
Bifidobacterium dentium Bd1, RegPrecise 3

Biological process: Galactosides utilization
Regulator family: TetR
Regulator locus tag: BDP_1684
Regulog: BgrT3 - Bifidobacteriaceae
Regulator type: Transcription factor
Size: 1 genes in 1 operons
Method: comparative genomics reconstruction; positions are relative to the first gene's start codon

Regulated operons:
- bga. Sites: TTCTAATGGATGTTAGAT at -142 (score 5); ATCTAATAACCGTTAGAT at -62 (score 5.6). Genes: bga (BDP_1683): Beta-galactosidase (EC 3.2.1.23).
